hsa-miR-335-5p
Mus musculus, miRTarBase

Content: experimentally tested microRNA to target interactions; genes are those of the organism named

Repressed targets with strong evidence (1):
- Daam1 (dishevelled associated activator of morphogenesis 1): ChIP-seq, Immunohistochemistry, Luciferase reporter assay, qRT-PCR, Western blot (site AUUUUUCUGCCAAGUGCUCUUGA, AUUUUUCUGCCAAGUGCUCGCUG); PMID 21592405
